ADRM1: pathway-derived functional interactions
Reactome functional interaction network. Organism: Homo sapiens.

ADRM1 acts on [catalysis] AMER1, ANAPC1, ANAPC10, ANAPC11, ANAPC15, ANAPC16, ANAPC2, ANAPC4, ANAPC5, ANAPC7, APC, APOBEC3G, AURKA, AURKB, AXIN1, AXIN2, BIRC2, BIRC3, BTRC, BUB1B, BUB3, CCDC22, CCND1, CCNE1, CCNE2, CD4, CD40, CD40LG, CDC16, CDC20, CDC23, CDC25A, CDC26, CDC27, CDC6, CDK1, CDK2, CDKN1A, CDKN1B, CFTR, CKS1B, COMMD1, COP1, CRY1, CRY2, CSNK1A1, CTNNB1, CUL1, CUL2, CUL3, CUL5, DVL1, DVL2, DVL3, EGLN1, EGLN3, ELOB, ELOC, EPAS1, FBXL7, FBXO5, FZR1, GLI1, GLI2, GLI3, GMNN, GSK3B, GTSE1, HECW1, HIF1A, HIF3A, HIVEP3, HNRNPD, ITCH, KLHL12, LIMD1, LTA, LTB, LTBR, MAD2L1, MAP3K14, MAPK6, NF1, NFE2L2, NFKB1, NFKB2, NFKBIA, NFKBIB, NFKBIE, NOTCH4, NUMB, OAZ1, OAZ2, OAZ3, ODC1, ORC1, PAK2, PER1, PER2, PLK1, PRICKLE1, PTEN, PTTG1, RB1, RBX1, REL, RELA, RELB, RNF146, ROBO3, RPS27A, RUNX2, RUNX3, SHH, SKP1, SKP2, SMURF2, SPOP, SPRED1, SUFU, TNF, TNFRSF11A, TNFRSF12A, TNFRSF13C, TNFRSF1B, TNFSF11, TNFSF12, TNFSF13B, TNFSF14, TNKS, TNKS2, TP53, TP73, TRAF2, TRAF3, UBA52, UBB, UBC, UBE2C, UBE2D1, UBE2E1, UBE2S, UBXN7, VHL, WWP1, ZSWIM8.
ADRM1 is functionally linked, without direction, to [same complex, shared input] NEDD8, NUB1, PAAF1, PSMA1, PSMA2, PSMA3, PSMA4, PSMA5, PSMA6, PSMA7, PSMA8, PSMB1, PSMB2, PSMB3, PSMB4, PSMB5, PSMB6, PSMB7, PSMC1, PSMC2, PSMC3, PSMC4, PSMC5, PSMC6, PSMD1, PSMD10, PSMD11, PSMD12, PSMD13, PSMD14, PSMD2, PSMD3, PSMD4, PSMD5, PSMD6, PSMD7, PSMD8, PSME4, RIPPLY2, SEM1, TBX6, UBD, UCHL5, USP14.
ADRM1 is functionally linked, without direction, to [shared input] PSMD9.